MIBiG BGC0001748: pseudospumigin A, pseudospumigin B, pseudospumigin C, pseudospumigin D and 2 more

Organism: Nostoc sp. CENA543 (NCBI taxon 1869241)
Biosynthetic class: NRPS, Type I; PKS
Locus: MF668123.1
Annotation: completeness unknown, quality questionable.

Compounds
pseudospumigin A: bioactivity: inhibitor at 4.5 micromolar
pseudospumigin B
pseudospumigin C
pseudospumigin D
pseudospumigin E
pseudospumigin F

Genes, in cluster order
spuA (ATP76245.1; 1396 aa, + strand): SpuA. predicted role: biosynthetic; domain order CAL_domain - PKS_KR - PCP
spuB (ATP76246.1; 4116 aa, + strand): SpuB. predicted role: biosynthetic; domain order Condensation_LCL - AMP-binding - PCP - Epimerization - TIGR01720 - Condensation_DCL - AMP-binding - PCP - Condensation_LCL - AMP-binding - PCP - TD
spuF (ATP76247.1; 667 aa, + strand): SpuF. predicted role: transport

Assembly line
Modules named Unk have no recorded position, so they may be out of order or listed twice.
Module Unk01 on spuB (NRPS type1): adenylation selecting leucine [Sequence-based prediction [PMID 29062311]]
Module Unk02 on spuB (NRPS type1): adenylation selecting isoleucine [Sequence-based prediction [PMID 29062311]]
Module Unk03 on spuB (NRPS type1): adenylation selecting arginine [Sequence-based prediction [PMID 29062311]]

References: PMID 29062311, doi:10.3389/fmicb.2017.01963